Organism: Homo sapiens

Receptors in cell-cell communication lists:
1. xxx: listed by Kirouac 2010

Ligand: matrix metalloproteinase 12 (MMP12)